Organism: Homo sapiens

Regulation collected from pathway and interaction resources:
AURKB (Aurora kinase B) acts on [this gene product] [HPRD, PhosphoPoint, SPIKE; PMID 16169070, 17145710]
Binding partners, no direction known: APP [HINT, InnateDB; PMID 21244100, 21832049]; CA2 [HPRD, SPIKE; PMID 16169070, 17145710]; CTTN [HPRD, SPIKE; PMID 16169070, 17145710]; NRSN2 [HPRD, SPIKE; PMID 16169070, 17145710]; VCP [ELM, Lit-BM-17; PMID 21896481, 21914798]

Intercellular roles and location: intracellular

Target: ANKZF1
Identifier: Q9H8Y5
Protein name: tRNA endonuclease ANKZF1